3-methoxyestradiol
Mus musculus, Comparative Toxicogenomics Database, MeSH C498360

Effects on cell and tissue processes:
- [Glyphosate affects steroid metabolic process] which results in increased abundance of 3-methoxyestradiol, in Testis (PMID 37087751)
